Transfer of phosphate groups within a molecule: reactions of human microbiome metabolites

Source: MiMeDB, the Microbial Metabolites Database

Reactions (main precursor => main product):
Glucosamine 6-phosphate => Glucosamine-1P; enzyme: Phosphoglucosamine mutase; found in 1 microbe, among them Escherichia coli; source PathBank
D-glucosamine 6-phosphate => Glucosamine-1P; enzyme: Phosphoglucosamine mutase; found in 1 microbe, among them Escherichia coli; source PathBank